Pathway figure: TCM bioactive components modulating the AMPK pathway in heart failure
Paper: Targeting the AMPK Pathway with Natural Products for Heart Failure: A Systematic Review of Preclinical Evidence. Xiaoxiao Huang, et al. Biomedicines. 2026 Apr;14(4). PMC13113167, F4
Possible Homo sapiens genes, matched automatically to the figure's text: RB1, GRK2, MDM2, ACSL4

Caption: Schematic illustration of TCM bioactive components modulating the AMPK pathway in heart failure. For detailed description, see Section 3.4.1. Created in BioRender. Peng, S. (2026) https://BioRender.com/0u9olfy (accessed on 13 March 2026)
